Pathway figure: Effect of long-term, high altitude hypoxia on the adaptation of uterine artery contractions to pregnancy
Paper: PKC Regulates α1-Adrenoceptor-Mediated Contractions and Baseline Ca2+ Sensitivity in the Uterine Arteries of Nonpregnant and Pregnant Sheep Acclimatized to High Altitude Hypoxia. Daliao Xiao, et al. High Alt Med Biol. 2010 Jun;11(2):153-161. PMC3114155, F8

Caption: Effect of long-term, high altitude hypoxia on the adaptation of uterine artery contractions to pregnancy. Pregnancy inhibits the PKC/ERK1/2 signaling pathway, resulting in attenuated α1-adrenorecptor (α1-AR)-mediated phasic contractions and decreased baseline Ca2+ sensitivity and vascular tone in the uterine arteries. Long-term, high altitude hypoxia during pregnancy preserves the pregnancy-mediated, low vascular, sympathetic reactivity, but increases the baseline Ca2+ sensitivity and vascular tone via a PKC/ERK1/2-mediated thin-filament pathway. Broken arrows indicate downregulation. Solid arrows indicate upregulation.
